One subsystem of iEC1349_Crooks, a genome-scale metabolic model of Escherichia coli ATCC 8739: 1 reaction and 5 genes.
The model file names no subsystems; reactions are grouped by the subsystem or pathway that their identifiers have in BiGG, VMH, KEGG or MetaCyc, so a group may be only a fragment of its pathway.

1. Phenylacetyl-CoA oxygenase/reductase
   Hydrogen + O2 + Phenylacetyl-CoA → 1,2-Dihydroxy-1,2-dihydrophenylacetyl-CoA  (cytosol)
   Genes: (ECOLC_RS12140 and ECOLC_RS12135 and ECOLC_RS12130 and ECOLC_RS12125 and ECOLC_RS12120) or (ECOLC_RS12140 and ECOLC_RS12135 and ECOLC_RS12130 and ECOLC_RS12125)

Genes: ECOLC_RS12140, ECOLC_RS12135, ECOLC_RS12130, ECOLC_RS12125, ECOLC_RS12120

Subsystem: Phenylalanine metabolism